Glycerophospholipid metabolism in Acidobacterium capsulatum (strain ATCC 51196 / DSM 11244 / BCRC 80197 / JCM 7670 / NBRC 15755 / NCIMB 13165 / 161)

Class: Membrane lipid metabolism

Member: Glycerol-3-phosphate dehydrogenase [NAD(P)+], gene gpsA (ACP_3411), UniProt C1F6U2, EC 1.1.1.94
  dihydroxyacetone phosphate + NADH + H(+) => sn-glycerol 3-phosphate + NAD(+) [RHEA:11092]
  dihydroxyacetone phosphate + NADPH + H(+) => sn-glycerol 3-phosphate + NADP(+) [RHEA:11096]
  Location: Cytoplasm
  Function: Catalyzes the reduction of the glycolytic intermediate dihydroxyacetone phosphate (DHAP) to sn-glycerol 3-phosphate (G3P), the key precursor for phospholipid synthesis.
  Evidence for the pathway: by sequence model
